Candidate Homo sapiens genes, from OCR of the figure and alias matching: BAX, SP1, NRP1

Caption: The mechanisms that butyrate suppresses CRC development. Fermentation of fiber in the lumen leads to production of short-chain fatty acids including butyrate. Butyrate can inhibit the development of CRC and promote intestinal health through various mechanisms. For example, butyrate can decrease the NRP-1 expression by inhibiting the transactivation of Sp1 to suppress the angiogenesis, metastasis and survival of CRC cells, and butyrate can promote the apoptosis of CRC cells by hyper-activating Wnt signaling pathway. In addition, butyrate can restrict cell proliferation, colony formation, cell invasion, and induce cell apoptosis in CRC cells through upregulating the expression of miR-203, P21waf1 and bax, and promoting endocan expression. Meanwhile, butyrate can increase p57 mRNA and protein levels by inhibiting c-Myc expression, which reduces miR-17-92a cluster transcription and the level of miR-92a. Collectively, the interactions between butyrate, NRP-1, Wnt, endocan, P21waf1 and bax, miR-203 and miR-92a mediate the anti-proliferation and pro-apoptosis effect of butyrate in CRC cells.
Paper: Effects of the intestinal microbial metabolite butyrate on the development of colorectal cancer. Xinqiang Wu, et al. J Cancer. 2018;9(14):2510-2517. PMC6036887, F2
Pathway figure: Butyrate suppresses colorectal cancer development
